MNXR122839: reaction in the MetaNetX namespace

Reaction: streptomycin 6-phosphate (MNXM2286) + a reduced two electron carrier (MNXM36) = dihydrostreptomycin 6-phosphate (MNXM2517) + Acceptor (MNXM8975)
Not balanced or not checked.
Compounds:
- streptomycin 6-phosphate (MNXM2286; chebi:57787), C21H41N7O15P, charge 1, SMILES C[NH2+][C@@H]1[C@H](O[C@H]2[C@H](O[C@H]3[C@H](O)[C@@H](OP(=O)([O-])[O-])[C@H](NC(N)=[NH2+])[C@@H](O)[C@@H]3NC(N)=[NH2+])O[C@@H](C)[C@]2(O)C=O)O[C@@H](CO)[C@H](O)[C@H]1O
- a reduced two electron carrier (MNXM36; metacycM:Donor-H2), H4*, charge 0, SMILES [H][*]([H])([H])[H]
- dihydrostreptomycin 6-phosphate (MNXM2517; chebi:57797), C21H43N7O15P, charge 1, SMILES C[NH2+][C@@H]1[C@H](O[C@H]2[C@H](O[C@H]3[C@H](O)[C@@H](OP(=O)([O-])[O-])[C@H](NC(N)=[NH2+])[C@@H](O)[C@@H]3NC(N)=[NH2+])O[C@@H](C)[C@]2(O)CO)O[C@@H](CO)[C@H](O)[C@H]1O
- Acceptor (MNXM8975; keggC:C00028)

The same reaction in each source database:
- MetaCyc RXN-9471: dihydrostreptomycin 6-phosphate + an oxidized electron carrier => streptomycin 6-phosphate + a reduced two electron carrier
- ModelSEED rxn43436: Dihydrostreptomycin 6-phosphate + Acceptor = Streptomycin 6-phosphate + Donor-H2
